EC 1.17.3.1: pteridine oxidase (BRENDA)
Reaction: 2 2-amino-4-hydroxypteridine + O2 = 2 2-amino-4,7-dihydroxypteridine
Class: Oxidoreductases > Acting on CH or CH2 groups > With oxygen as acceptor
Synonyms: oxidase, pteridine

Protein in Ricinus communis: castor bean [Hong 1980]
Natural substrates and products in Ricinus communis: 2-amino-4-hydroxypteridine + O2 -> 2-amino-4,7-dihydroxypteridine + ? (catabolism of purines via pteridines in plants) [Hong 1980]
Substrates and products in Ricinus communis: 2-amino-4-hydroxypteridine + O2 -> 2-amino-4,7-dihydroxypteridine + ? (strictly dependent on oxygen) [Hong 1980]; other electron acceptors such as ferricyanide, cytochrome c, 2,6-dichlorophenol indophenol and methylene blue are ineffective, enzyme does not act on hypoxanthine [Hong 1980]
Inhibitors (-) in Ricinus communis: hypoxanthine [Hong 1980]; xanthine [Hong 1980]
Ki in Ricinus communis: 0.016 mM for hypoxanthine [Hong 1980]; 0.016 mM for xanthine [Hong 1980]
Localisation in Ricinus communis: cytoplasm [Hong 1980]
Source tissue in Ricinus communis: seed (germinating, endosperm tissue) [Hong 1980]
Molecular weight in Ricinus communis: 310000 Da (gel filtration) [Hong 1980]
pH optimum in Ricinus communis: 6.8 [Hong 1980]; 7 (assay at) [Hong 1980]
pH range in Ricinus communis: 5.2-8.1 (half-maximal activity at pH 5.2 and 8.1) [Hong 1980]
Temperature optimum in Ricinus communis: 37 °C (assay at) [Hong 1980]
Purification in Ricinus communis: partial, using ammonium sulfate precipitation followed by gradient elution from a Celite column [Hong 1980]

References:
[Hong 1980] Hong, Y.N. Detection of a pteridine oxidase in plants (1980), Plant Sci. Lett., 18, 169-175.